Data on one enzyme class from the literature (BRENDA)
Reaction: S-adenosyl-L-methionine + a 4'-hydroxyflavanone = S-adenosyl-L-homocysteine + a 4'-methoxyflavanone
Natural substrates and products in Streptomyces sp. KCTC 0041BP: S-adenosyl-L-methionine + quercetin -> S-adenosyl-L-homocysteine + tamarixetin [Darsandhari 2018]
Substrates and products in Streptomyces sp. KCTC 0041BP: among the flavonoids, quercetin is the most favorable substrate, followed by luteolin, myricetin, quercetin glucoside, and fisetin, while only a single product is formed in each case. Product identification by mass-spectrometry and NMR spectrometric analysis. Susbtrate specificity, overview. Mechanistic overview of the regiospecific modification, a double bond between the C2 and the C3 and a single-ring-appended conjugate-hydroxyl group are crucial for the favorable enzymatic conversions of the GerMIII catalysis, modeling and molecular docking. Of all of the anthraquinones that are tested, only alizarin is methylated by the GerMIII at a detectable amount, whereas the methylation of all of the other remaining compounds is not evident. The common feature among the GerMIII substrates is the existence of two neighboring hydroxyl groups in the presence of a double bond between the C2 and the C3, as found in the quercetin, luteolin, myricetin, fisetin, and quercetin glucoside. GerMIII does not methylate many substrates including the close flavonoid relative catechin, which lacks the double bond between the C2 and the C3 [Darsandhari 2018]; S-adenosyl-L-methionine + alizarin -> S-adenosyl-L-homocysteine + methylalizarin [Darsandhari 2018]; S-adenosyl-L-methionine + fisetin -> S-adenosyl-L-homocysteine + 4'-methoxyfisetin (8% activity with fisetin compared to quercetin) [Darsandhari 2018]; S-adenosyl-L-methionine + luteolin -> S-adenosyl-L-homocysteine + 4'-methoxyluteolin (67% activity with luteolin compared to quercetin) [Darsandhari 2018]; S-adenosyl-L-methionine + myricetin -> S-adenosyl-L-homocysteine + 4'-methoxymyricetin (20% activity with luteolin compared to quercetin) [Darsandhari 2018]; S-adenosyl-L-methionine + quercetin -> S-adenosyl-L-homocysteine + 4'-methoxyquercetin (best substrate, 85% conversion at 2 mM substrate) [Darsandhari 2018]; S-adenosyl-L-methionine + quercetin 3-O-beta-D-glucoside -> S-adenosyl-L-homocysteine + 4'-methoxyquercetin 3-O-beta-D-glucoside (16% activity with quercetin glucoside compared to quercetin) [Darsandhari 2018]
Cofactors in Streptomyces sp. KCTC 0041BP: S-adenosyl-L-methionine [Darsandhari 2018]
Metals and ions in Streptomyces sp. KCTC 0041BP: Mg2+ (required, 2fold activation at 20 mM. Mg2+ comprises an octahedral coordination environment that is suitable for the two aspartic-acid residues Asp279 and Asp308 and two water molecules) [Darsandhari 2018]
Inhibitors (-) in Streptomyces sp. KCTC 0041BP: Co2+ (complete inhibition at 20 mM) [Darsandhari 2018]; Cu2+ (complete inhibition at 20 mM) [Darsandhari 2018]; EDTA [Darsandhari 2018]; Fe2+ (complete inhibition at 20 mM) [Darsandhari 2018]; Mn2+ (complete inhibition at 20 mM) [Darsandhari 2018]; Ni2+ (complete inhibition at 20 mM) [Darsandhari 2018]; Pb2+ (complete inhibition at 20 mM) [Darsandhari 2018]; Zn2+ (complete inhibition at 20 mM) [Darsandhari 2018]
KM in Streptomyces sp. KCTC 0041BP: Michaelis-Menten kinetic analysis [Darsandhari 2018]; 0.00183 mM for S-adenosyl-L-methionine (pH 7.5, 37°C) [Darsandhari 2018]; 0.163 mM for quercetin (pH 7.5, 37°C) [Darsandhari 2018]
kcat in Streptomyces sp. KCTC 0041BP: 0.027 s-1 for S-adenosyl-L-methionine (pH 7.5, 37°C) [Darsandhari 2018]; 0.027 s-1 for quercetin (pH 7.5, 37°C) [Darsandhari 2018]
kcat/KM in Streptomyces sp. KCTC 0041BP: 0.166 mM-1 s-1 for quercetin (pH 7.5, 37°C) [Darsandhari 2018]; 14.75 mM-1 s-1 for S-adenosyl-L-methionine (pH 7.5, 37°C) [Darsandhari 2018]
Function in Streptomyces sp. KCTC 0041BP: evolution (GerMIII is present on the biosynthetic gene cluster of dihydrochalcomycin, a macrolide antibiotic that is produced by the Streptomyces sp. KCTC 0041BP. Based on its dependency on the metallic cofactor requirement for its reaction, the enzyme resembles the Class-II plant OMTs) [Darsandhari 2018]; a double bond between the C2 and the C3 and a single-ring-appended conjugate-hydroxyl group are crucial for the favorable enzymatic conversions of the GerMIII catalysis, modeling and molecular docking [Darsandhari 2018]; physiological function (the methylation at the 4'-hydroxyl group of the B-ring of flavonoids confers a structural constraint for autooxidation, importance of the regiospecific 4'-OMT) [Darsandhari 2018]
Subunits in Streptomyces sp. KCTC 0041BP: x * 44000, about, sequence calculation [Darsandhari 2018]; three-dimensional enzyme structure analysis and modelling, overview [Darsandhari 2018]
pH optimum in Streptomyces sp. KCTC 0041BP: 7.5 [Darsandhari 2018]
Temperature optimum in Streptomyces sp. KCTC 0041BP: 37 °C [Darsandhari 2018]
Cloning in Streptomyces sp. KCTC 0041BP: gene gerMIII, GerMIII is present on the biosynthetic gene cluster of dihydrochalcomycin, a macrolide antibiotic that is produced by the Streptomyces sp. KCTC 0041BP, sequence comparisons and phylogenetic analysis, recombinant expression of His-tagged enzyme in Escherichia coli strain BL21(DE3) [Darsandhari 2018]
Purification in Streptomyces sp. KCTC 0041BP: recombinant His-tagged enzyme from Escherichia coli strain BL21(DE3) by cobalt affinity chromatography [Darsandhari 2018]
Natural substrates and products in Glycine max: S-adenosyl-L-methionine + naringenin -> S-adenosyl-L-homocysteine + ponciretin (i.e. 4',5,7-trihyroxyflavanone, the enzyme transfers a methyl group to 4'-hydroxyl group of naringenin; product: i.e. 4'-methoxy-5,7-dihydroxyflavanone) [Kim 2013]
Substrates and products in Glycine max: SOMT-2 has a regiospecific methylation activity, resulting in transforming 4'-hydroxyl group of flavonoids B-ring to 4'-methyl group. Caffeic acid, catechol, ferulic acid, and oricinol are biotransformed at less than 1% [Kim 2005a]; S-adenosyl-L-methionine + apigenin -> S-adenosyl-L-homocysteine + acacetin (36% of the activity relative to naringenin. Escherichia coli harboring SOMT-2 is grown with daidzein, geninstein, apigenin, naringenin, and quercetin, respectively, and reaction products were analyzed with thin layer chromatography and HPLC) [Kim 2005a]; S-adenosyl-L-methionine + daidzein -> S-adenosyl-L-homocysteine + formononetin (90% of the activity relative to naringenin. Escherichia coli harboring SOMT-2 is grown with daidzein, geninstein, apigenin, naringenin, and quercetin, respectively, and reaction products were analyzed with thin layer chromatography and HPLC) [Kim 2005a]; S-adenosyl-L-methionine + genistein -> S-adenosyl-L-homocysteine + biochanin A (62% of the activity relative to naringenin. Escherichia coli harboring SOMT-2 is grown with daidzein, geninstein, apigenin, naringenin, and quercetin, respectively, and reaction products were analyzed with thin layer chromatography and HPLC) [Kim 2005a]; S-adenosyl-L-methionine + naringenin -> S-adenosyl-L-homocysteine + ponciretin (i.e. 4',5,7-trihyroxyflavanone. Escherichia coli harboring SOMT-2 is grown with daidzein, geninstein, apigenin, naringenin, and quercetin, respectively, and reaction products were analyzed with thin layer chromatography and HPLC; product: i.e. 4'-methoxy-5,7-dihydroxyflavanone) [Kim 2005a]; S-adenosyl-L-methionine + quercetin -> S-adenosyl-L-homocysteine + 4'-methylquercetin (Escherichia coli harboring SOMT-2 is grown with daidzein, geninstein, apigenin, naringenin, and quercetin, respectively, and reaction products were analyzed with thin layer chromatography and HPLC) [Kim 2005a]; S-adenosyl-L-methionine + naringenin -> S-adenosyl-L-homocysteine + ponciretin (i.e. 4',5,7-trihyroxyflavanone, reaction of SOMT-2; product: i.e. 4'-methoxy-5,7-dihydroxyflavanone) [Kim 2013]
Cofactors in Glycine max: S-adenosyl-L-methionine [Kim 2013]
Function in Glycine max: metabolism (the enzyme catalyzes the last step in the biosynthesis of the bioactive flavonoid ponciretin, biosynthetic pathways starting with glucose, overview) [Kim 2013]
Variants in Glycine max: coexpression of Oryza sativa ROMT-9, which methylates specifically at the 3'-hydroxyl group of quercetin and SOMT-2, which methylates at the 4'-hydroxyl group, in Escherichia coli. Reaction products of quercetin with the transformant show two methylation products that correspond to the 3'-methylated and the 3',4'-dimethylated quercetin. More than 90% of quercetin is converted into the 3',4'-dimethylated quercetin after 24 h incubation [Kim 2005b]
Subunits in Glycine max: x * 40000, SDS-PAGE [Kim 2005b]
Molecular weight in Glycine max: 40000 Da (x * 40000, SDS-PAGE) [Kim 2005b]
Cloning in Glycine max: expressed in Escherichia coli as a glutathione S-transferase fusion protein. Escherichia coli harboring SOMT-2 is grown with daidzein, geninstein, apigenin, naringenin, and quercetin, respectively, and reaction products were analyzed with thin layer chromatography and HPLC [Kim 2005a]; coexpression of Oryza sativa ROMT-9, which methylates specifically at the 3'-hydroxyl group of quercetin and SOMT-2, which methylates at the 4'-hydroxyl group, in Escherichia coli [Kim 2005b]; DNA and amino acid sequence determination and analysis, recombinant expression in Escherichia coli, functional coexpression of plant enzymes, e.g. 4-coumaroyl-CoA ligase and chalcone synthase, of different origins catalyzing steps in flavonoid biosynthesis pathways for production of naringenin from p-coumaric acid and synthesis of ponciretin and sakuranetin from naringenin in engineered and transformed Escherichia coli strain BL21(DE3) [Kim 2013]
Application in Glycine max: synthesis (coexpression of Oryza sativa ROMT-9, which methylates specifically at the 3'-hydroxyl group of quercetin and SOMT-2, which methylates at the 4'-hydroxyl group, in Escherichia coli. Reaction products of quercetin with the transformant show two methylation products that correspond to the 3'-methylated and the 3',4'-dimethylated quercetin. More than 90% of quercetin is converted into the 3',4'-dimethylated quercetin after 24 h incubation) [Kim 2005b]
Reaction and mechanism in Dianthus caryophyllus: S-adenosyl-L-methionine + a 4'-hydroxyflavanone = S-adenosyl-L-homocysteine + a 4'-methoxyflavanone (kinetic analysis indicates a Ping-Pong mechanism and excludes the formation of a ternary complex) [Curir 2003]
Substrates and products in Dianthus caryophyllus: 4'-hydroxyflavanone + S-adenosyl-L-methionine -> 4'-methoxyflavanone + S-adenosyl-L-homocysteine [Curir 2003]; apigenin + S-adenosyl-L-methionine -> acacetin + S-adenosyl-L-homocysteine [Curir 2003]; genistein + S-adenosyl-L-methionine -> biochanin A + S-adenosyl-L-homocysteine [Curir 2003]; kaempferol + S-adenosyl-L-methionine -> kaempferide + S-adenosyl-L-homocysteine [Curir 2003]; enzyme specifically methylates the hydroxy substituent in 4'-position of the flavones, flavanones and isoflavones in the presence of S-adenosyl-L-methionine. No activity towards hydroxycinnamic acid derivatives [Curir 2003]
Activators (+) in Dianthus caryophyllus: activity is increased, in both in vitro and in vivo carnation tissues, by the inoculation with Fusarium oxysporum f. sp. dianthi [Curir 2003]
Inhibitors (-) in Dianthus caryophyllus: iodoacetamide (1 mM, 40% residual activity) [Curir 2003]; Mn2+ (1 mM, 79% residual activity) [Curir 2003]; phenylmercuric acetate (1 mM, 20% residual activity) [Curir 2003]
KM in Dianthus caryophyllus: 0.0017 mM for kaempferol (pH 7.0, 25°C) [Curir 2003]; 0.0033 mM for apigenin (pH 7.0, 25°C) [Curir 2003]; 0.011 mM for 4'-hydroxyflavanone (pH 7.0, 25°C) [Curir 2003]; 0.0735 mM for genistein (pH 7.0, 25°C) [Curir 2003]
Specific activity in Dianthus caryophyllus: 19590 µmol/min/mg (pH 7.0, 25°C) [Curir 2003]
Subunits in Dianthus caryophyllus: monomer (1 * 43000-45000, SDS-PAGE) [Curir 2003]
Molecular weight in Dianthus caryophyllus: 43000-45000 Da (gel filtration and PAGE) [Curir 2003]
pI in Dianthus caryophyllus: 4.2 (isoelectric focusing) [Curir 2003]
Storage in Dianthus caryophyllus: -20°C, two weeks, about 50% loss of activity [Curir 2003]
Natural substrates and products in Catharanthus roseus: S-adenosyl-L-methionine + 3'-O-methyleriodictyol -> S-adenosyl-L-homocysteine + 3',4'-O-dimethyleriodictyol [Schroeder 2004]
Substrates and products in Catharanthus roseus: the only substrates found for CrOMT6 are 3'-O-methyl-eriodictyol (homoeriodictyol) and the corresponding flavones and flavonols, substrate specificty, overview. No or poor activity with naringenin, pentahydroxyflavanone, hesperetin, myricetin, 7,3'-O-dimethylquercetin, 7-O-methylquercetin, syringetin, apigenin, luteolin, tricetin, velutin, dihydrokaempferol, dihydroquercetin, dihydromyricetin, and 3'-O-methyl-dihydroquercetin, and also no activity with ferulic acid, coniferyl alcohol, vanillic acid vanillin, eugenol, isoeugenol, and guaicol. Not only the B-ring configuration, but also the size and shape of the A-ring are critical parts of the substrate specificity [Schroeder 2004]; S-adenosyl-L-methionine + 3'-O-methyleriodictyol -> S-adenosyl-L-homocysteine + 3',4'-O-dimethyleriodictyol (product: product identification by mass spectrometry) [Schroeder 2004]; S-adenosyl-L-methionine + chrysoeriol -> S-adenosyl-L-homocysteine + 4'-O-methylchrysoeriol [Schroeder 2004]; S-adenosyl-L-methionine + eriodictyol -> S-adenosyl-L-homocysteine + 4'-O-methyleriodictyol [Schroeder 2004]; S-adenosyl-L-methionine + isorhamnetin -> S-adenosyl-L-homocysteine + 4'-O-methylisorhamnetin [Schroeder 2004]; S-adenosyl-L-methionine + kaempferol -> S-adenosyl-L-homocysteine + 4'-O-methylkaempferol [Schroeder 2004]; S-adenosyl-L-methionine + quercetin -> S-adenosyl-L-homocysteine + 4'-O-methylquercetin [Schroeder 2004]
Cofactors in Catharanthus roseus: S-adenosyl-L-methionine [Schroeder 2004]
Source tissue in Catharanthus roseus: cell suspension culture [Schroeder 2004]
pH optimum in Catharanthus roseus: 7.5 (assay at) [Schroeder 2004]
Cloning in Catharanthus roseus: gene CrOMT6, DNA and amino acid sequence determination and analysis, qualitative RT-PCR expression analysis, sequence comparison and phylogenetic tree, expression of His-tagged OMT6 in Escherichia coli [Schroeder 2004]
Purification in Catharanthus roseus: recombinant His-tagged OMT6 in Escherichia coli by nickel affinity chromatgraphy [Schroeder 2004]

Enzyme: EC 2.1.1.231: flavonoid 4'-O-methyltransferase.
Class: Transferases > Transferring one-carbon groups > Methyltransferases
Synonyms: 4'-O-methyltransferase, 4'OMT, B-ring 4'OMT, F 4'-OMT, flavonoid 4'-O-methyltransferase, SOMT-2, SOMT2, soybean O-methyltransferase
KEGG pathways: Biosynthesis of secondary metabolites; Flavone and flavonol biosynthesis; Isoflavonoid biosynthesis
MetaCyc pathways: acacetin biosynthesis; formononetin biosynthesis; isoflavonoid biosynthesis II; kaempferide triglycoside biosynthesis; polymethylated kaempferol biosynthesis; ponciretin biosynthesis
Protein in Streptomyces sp. KCTC 0041BP: gerMIII (Q331Q6) [Darsandhari 2018]
Names used in Streptomyces sp. KCTC 0041BP: 4'OMT [Darsandhari 2018]; GerMIII [Darsandhari 2018]; O-methyltransferase [Darsandhari 2018]; OMT [Darsandhari 2018]; regiospecific flavonoid 4'OMT [Darsandhari 2018]
Protein in Glycine max: studied in [Kim 2005a, Kim 2005b]; C6TAY1 (cv. Paldal) [Kim 2013]
Names used in Glycine max: SOMT-2 [Kim 2005a, Kim 2005b]; SOMT2 [Kim 2013]; soybean O-methyltransferase [Kim 2013]
Protein in Dianthus caryophyllus: studied in [Curir 2003]
Names used in Dianthus caryophyllus: F 4'-OMT [Curir 2003]
Protein in Catharanthus roseus: Q6VCW3 (gene CrOMT6) [Schroeder 2004]
Names used in Catharanthus roseus: 4'-O-methyltransferase [Schroeder 2004]; 4'OMT [Schroeder 2004]; B-ring 4'OMT [Schroeder 2004]; flavonoid 4'-O-methyltransferase (UniProt) [Schroeder 2004]

References:
[Curir 2003] Curir, P.; Lanzotti, V.; Dolci, M.; Dolci, P.; Pasini, C.; Tollin, G. Purification and properties of a new S-adenosyl-L-methionine:flavonoid 4'-O-methyltransferase from carnation (Dianthus caryophyllus L.) (2003), Eur. J. Biochem., 270, 3422-3431.
[Schroeder 2004] Schroeder, G.; Wehinger, E.; Lukacin, R.; Wellmann, F.; Seefelder, W.; Schwab, W.; Schroeder, J. Flavonoid methylation: a novel 4'-O-methyltransferase from Catharanthus roseus, and evidence that partially methylated flavanones are substrates of four different flavonoid dioxygenases (2004), Phytochemistry, 65, 1085-1094.
[Kim 2005a] Kim, D.H.; Kim, B.G.; Lee, Y.; Ryu, J.Y.; Lim, Y.; Hur, H.G.; Ahn, J.H. Regiospecific methylation of naringenin to ponciretin by soybean O-methyltransferase expressed in Escherichia coli (2005), J. Biotechnol., 119, 155-162.
[Kim 2005b] Kim, B.G.; Shin, K.H.; Lee, Y.; Hur, H.G.; Lim, Y.; Ahn, J.H. Multiple regiospecific methylations of a flavonoid by plant O-methyltransferases expressed in E. coli (2005), Biotechnol. Lett., 27, 1861-1864.
[Kim 2013] Kim, M.; Kim, B.; Ahn, J. Biosynthesis of bioactive O-methylated flavonoids in Escherichia coli (2013), Appl. Microbiol. Biotechnol., 97, 7195-7204.
[Darsandhari 2018] Darsandhari, S.; Dhakal, D.; Shrestha, B.; Parajuli, P.; Seo, J.H.; Kim, T.S.; Sohng, J.K. Characterization of regioselective flavonoid O-methyltransferase from the Streptomyces sp. KCTC 0041BP (2018), Enzyme Microb. Technol., 113, 29-36 .